Visual dissection* of the events during AMF colonization and virus infection: changes in hormones levels and related processes may enhance (left) or limit (right) viral infection leading to the final outcome of the complex tripartite interaction
Arbuscular Mycorrhizal Symbiosis: Plant Friend or Foe in the Fight Against Viruses?. Laura Miozzi, et al. Front Microbiol. 2019;10:1238. PMC6558290, F1

Visual dissection* of the events during AMF colonization and virus infection: changes in hormones levels and related processes may enhance (left) or limit (right) viral infection leading to the final outcome of the complex tripartite interaction. In the early stage of mycorrhization, the increase of salicylic acid (SA) induces the priming of SA-dependent defenses, the major defensive pathway against viruses, and enhances the siRNA-mediated antiviral silencing. At the same time, abscisic acid (ABA) increases with both positive and negative consequences on plant defenses: it induces callose deposition on plasmodesmata, limiting cell-to-cell movement, suppresses SA signaling transduction, thus inhibiting defenses controlled by this pathway and weakens siRNA-antiviral system. In the late AMF colonization stage, the increase of jasmonate (JA) and ethylene (ET) induces the priming of JA- and ET-dependent defenses. JA has been shown to reduce viral symptoms at early infection stage but increase susceptibility in late infection stage; on the other hand, JA treatment decreases viral titre during geminivirus infection. ET antagonizes the pathway downstream the SA signaling and may be involved in symptom development, viral systemic movement and formation of necrotic lesions. However, spraying plants with the ET precursor 1-aminocyclopropane-l-carboxylic acid may reduce viral titre. Finally, mycorrhizal plants have been shown to improve aphid survival and increase attractiveness toward aphids parasitoids. PR: pathogenesis-related proteins, HR: hypersensitive response, ROS: reactive oxygen species, brown hexagones indicate viral particles (; ; ; ).
